Reaction: (9Z)-octadecenoate (MNXM1364393) + H(+) (MNXM1) + a soluble [acyl-carrier protein] (MNXM740695) = O-(S-(9Z)-octadecenoylpantetheine-4'-phosphoryl)-L-serine residue (MNXM728702) + H2O (WATER)
Mass and charge balanced.
Compounds:
- (9Z)-octadecenoate (MNXM1364393; chebi:30823), C18H33O2, charge -1, SMILES CCCCCCCC/C=C\CCCCCCCC(=O)[O-]
- H(+) (MNXM1; mnx:PROTON), H, charge 1, SMILES [H+]
- a soluble [acyl-carrier protein] (MNXM740695; metacycM:ACP), C14H25N3O8PS*2, charge -1, SMILES [*]N[C@@H](COP(=O)([O-])OCC(C)(C)[C@@H](O)C(=O)NCCC(=O)NCCS)C([*])=O
- O-(S-(9Z)-octadecenoylpantetheine-4'-phosphoryl)-L-serine residue (MNXM728702; chebi:78783), C32H57N3O9PS*2, charge -1, SMILES [*]N[C@@H](COP(=O)([O-])OCC(C)(C)[C@@H](O)C(=O)NCCC(=O)NCCSC(=O)CCCCCCC/C=C\CCCCCCCC)C([*])=O
- H2O (WATER; mnx:WATER), H2O, charge 0, SMILES [H]O[H]

The same reaction in each source database:
- MetaCyc: an oleoyl-[acp] + H2O => a soluble [acyl-carrier protein] + oleate + H+

Names: oleoyl-[acyl-carrier-protein] hydrolase
EC numbers: 3.1.2.14 (oleoyl-[acyl-carrier-protein] hydrolase)
Source identifiers: MetaCyc 3.1.2.14-RXN
MetaNetX MNXR147850
